Nicorandil inhibits TLR4/MyD88/NFKB/NLRP3 signaling pathway to reduce pyroptosis in rats with myocardial infarction
Nicorandil inhibits TLR4/MyD88/NF-κB/NLRP3 signaling pathway to reduce pyroptosis in rats with myocardial infarction. Feng Chen, et al. Exp Biol Med (Maywood). 2021 Sep;246(17):1938-1947. PMC8424636, F7

Schematic diagram of the potential molecular anti-pyroptotic mechanism of nicorandil via the TLR4/MyD88/NF-κB/NLRP3 pathway.

Automatic matches of the figure's words to Homo sapiens gene names (unchecked): TLR4, MYD88, NLRP3, GSDMD
